Type: protein
Organism: Homo sapiens

Targets:
[this protein] increases the expression of CDH2 by transcriptional regulation. PMID 40025258
[this protein] increases the expression of FN1 by transcriptional regulation. PMID 40025258
[this protein] increases the expression of SNAI1 by transcriptional regulation. PMID 40025258
[this protein] increases the expression of VIM by transcriptional regulation. PMID 40025258

Regulator: TCF7
Identifier: P36402
Protein name: Transcription factor 7